MNXR174193: STK15

Reaction: a phosphorylated beta-adrenergic receptor + ADP = ATP + Beta-adrenergic-receptors
Not balanced or not checked.
Compounds:
- a phosphorylated beta-adrenergic receptor (MNXM16266; metacycM:Beta-adrenergic-receptors-P)
- ADP (MNXM40333; chebi:456216), C10H12N5O10P2, charge -3, SMILES NC1=NC=NC2=C1N=CN2[C@@H]1O[C@H](COP(=O)([O-])OP(=O)([O-])[O-])[C@@H](O)[C@H]1O
- ATP (MNXM3; chebi:30616), C10H12N5O13P3, charge -4, SMILES NC1=NC=NC2=C1N=CN2[C@@H]1O[C@H](COP(=O)([O-])OP(=O)([O-])OP(=O)([O-])[O-])[C@@H](O)[C@H]1O
- Beta-adrenergic-receptors (MNXM491829; seedM:cpd22459)
EC numbers: 2.7.11.15 ([beta-adrenergic-receptor] kinase)

The same reaction in each source database:
- ModelSEED rxn17684 (STK15; 2.7.11.15-RXN.c; ADRBK1; ATP:[beta-adrenergic receptor] phosphotransferase; ATP:beta-adrenergic-receptor phosphotransferase; BARK1; GRK2; GRK3; [beta-adrenergic-receptor] kinase; adrenergic receptor kinase; beta-AR kinase; beta-ARK; beta-ARK 1; beta-ARK 2; beta-adrenergic receptor-specific kinase; beta-adrenergic-receptor kinase; beta-adrenergic-receptor kinase (phosphorylating); beta-adrenoceptor kinase; beta-adrenoceptor kinase 1; beta-adrenoceptor kinase 2; beta-receptor kinase; beta2ARK; betaARK1): ATP + Beta-adrenergic-receptors = ADP + Beta-adrenergic-receptors-P
